Caption: Mitochondrial regulation of calcium clearance: a point of convergence for retrograde and anterograde signalling. (A) The release of glutamate from the presynaptic vesicles opens postsynaptic NMDA receptors (NMDAR) to allow the influx of calcium (Ca) into the postsynaptic spine. This event leads to the induction of LTP. Ca will activate Ca/calmodulin, which, in turn, will activate (1) Ca/calmodulin kinase, which phosphorylates the AMPA receptors; (2) PKC; (3) tyrosine kinase; and (4) AC. The first three are involved in early stage LTP that is maintained by enhanced neurotransmitter release from the presynaptic spine via retrograde signalling. AC activates cAMP, which, in turn, activates cAMPK. cAMPK can either directly activate cAMP response element-binding protein (CREB) for the transcription of BDNF, which is involved in late phase LTP through the formation of new synapses, or it can activate CREB via the MAPK pathway. MAPK and BDNF can activate the transcription of pro-survival pathways. (B) The opening of NMDA receptors allow the influx of Ca into the cell, which is mopped up by mitochondria. As the concentration of Ca increases within the mitochondria, it triggers the opening of mitochondrial permeability transition pore (MPTP). This serves a dual purpose: (1) reducing the mitochondrial membrane potential, which, in turn, reduces ATP production, thus highlighting the areas that need the allocation of glucose for maintenance of LTP, and (2) releasing cytochorome c (Cyt c) and starting the apoptotic cascade. The release of Cyt c can be prevented by the transcription and release of pro-survival proteins like Bcl2; this process, in turn, relies on the concentration of intracellular calcium. Hence, inextricably linking the process of synaptic plasticity to mitochondrial energy production and intracellular calcium movements.
Paper: Changes in mitochondrial function are pivotal in neurodegenerative and psychiatric disorders: How important is BDNF?. A Markham, et al. Br J Pharmacol. 2014 Apr;171(8):2206-2229. PMC3976631, F4
Pathway figure: Mitochondrial regulation of calcium clearance: a point of convergence for retrograde and anterograde signalling
